microRNA: hsa-miR-1306-3p
Species: Homo sapiens
Database: DIANA-TarBase

Experimentally supported targets (25):
- AGO3 (argonaute RISC catalytic component 3)
- ASCC3 (activating signal cointegrator 1 complex subunit 3)
- ATF7IP (activating transcription factor 7 interacting protein)
- CAPNS1 (calpain small subunit 1)
- CHD9 (chromodomain helicase DNA binding protein 9)
- CUX1 (cut like homeobox 1)
- DNMT1 (DNA methyltransferase 1)
- DR1 (down-regulator of transcription 1)
- GPN2 (GPN-loop GTPase 2)
- GUF1 (GTP binding elongation factor GUF1)
- HCFC2 (host cell factor C2)
- INO80D (INO80 complex subunit D)
- KLC1 (kinesin light chain 1)
- LIMD1 (LIM domain containing 1)
- LRP1 (LDL receptor related protein 1)
- NMT1 (N-myristoyltransferase 1)
- PEAR1 (platelet endothelial aggregation receptor 1)
- PKD1 (polycystin 1, transient receptor potential channel interacting)
- PMAIP1 (phorbol-12-myristate-13-acetate-induced protein 1)
- PPP2CB (protein phosphatase 2 catalytic subunit beta)
- RAC2 (Rac family small GTPase 2)
- TPM4 (tropomyosin 4)
- USP9Y (ubiquitin specific peptidase 9 Y-linked)
- VEZF1 (vascular endothelial zinc finger 1)
- VIM (vimentin)
